Equation: Mo-molybdopterin + L-cysteine + AH2 = thio-Mo-molybdopterin + L-alanine + A + H2O
Left side:
- Mo-molybdopterin [Mo(VI)O2(OH)-molybdopterin cofactor(4−)]: CHEBI:71302; formula C10H10MoN5O9PS2, charge -4; SMILES Nc1nc2c(c(=O)[nH]1)N[C@H]1C3=C(S[Mo-](=O)(=O)([O-])S3)[C@@H](COP(=O)([O-])[O-])O[C@H]1N2
- L-cysteine [L-cysteine zwitterion]: CHEBI:35235; formula C3H7NO2S, charge 0; SMILES [NH3+][C@@H](CS)C(=O)[O-]
- AH2 [hydrogen donor]: CHEBI:17499; formula H2R, charge 0; SMILES [H]*[H]
Right side:
- thio-Mo-molybdopterin [Mo(VI)(=O)(=S)(OH)-molybdopterin cofactor(4−)]: CHEBI:82685; formula C10H10MoN5O8PS3, charge -4; SMILES Nc1nc2c(c(=O)[nH]1)N[C@H]1C3=C(S[Mo-](=O)([O-])(=S)S3)[C@@H](COP(=O)([O-])[O-])O[C@H]1N2
- L-alanine [L-alanine zwitterion]: CHEBI:57972; formula C3H7NO2, charge 0; SMILES C[C@H]([NH3+])C(=O)[O-]
- A [hydrogen acceptor]: CHEBI:13193; formula R, charge 0; SMILES *
- H2O [water]: CHEBI:15377; formula H2O, charge 0; SMILES O
Reaction SMILES (left to right): [H][C@@]12NC3=C(N=C(N)NC3=O)N[C@]1([H])O[C@H](COP(=O)([O-])[O-])C1=C2S[Mo-](=O)(=O)([O-])S1.[NH3+][C@@H](CS)C(=O)[O-].[H]*[H]>>[H][C@@]12NC3=C(N=C(N)NC3=O)N[C@]1([H])O[C@H](COP(=O)([O-])[O-])C1=C2S[Mo-](=O)([O-])(=S)S1.C[C@H]([NH3+])C(=O)[O-].*.[H]O[H]
Status: approved, chemically balanced.

Enzymes curated in Swiss-Prot (38 proteins, 35 organisms):
- Arabidopsis thaliana (Mouse-ear cress): ABA3 (Q9C5X8; experimental; PMID:11553608, PMID:15561708)
- Drosophila melanogaster (Fruit fly): mal (Q9VRA2; experimental; PMID:6801056)
- Homo sapiens (Human): MOCOS (Q96EN8; experimental; PMID:34356852)
- Aedes aegypti (Yellowfever mosquito) (Culex aegypti): mal1 (Q16GH0; by sequence model); mal2 (Q16P87; by sequence model); mal3 (Q16P90; by sequence model)
- Anopheles gambiae (African malaria mosquito): mal (Q7QFL7; by sequence model)
- Aspergillus clavatus (strain ATCC 1007 / CBS 513.65 / DSM 816 / NCTC 3887 / NRRL 1 / QM 1276 / 107): hxB (A1CHL0; by sequence model)
- Aspergillus fischeri (strain ATCC 1020 / DSM 3700 / CBS 544.65 / FGSC A1164 / JCM 1740 / NRRL 181 / WB 181) (Neosartorya fischeri): hxB (A1CX75; by sequence model)
- Aspergillus fumigatus (strain ATCC MYA-4609 / CBS 101355 / FGSC A1100 / Af293) (Neosartorya fumigata): hxB (Q4WPE6; by sequence model)
- Aspergillus fumigatus (strain CBS 144.89 / FGSC A1163 / CEA10) (Neosartorya fumigata): hxB (B0Y691; by sequence model)
- Aspergillus nidulans (strain FGSC A4 / ATCC 38163 / CBS 112.46 / NRRL 194 / M139) (Emericella nidulans): hxB (Q9UV64; by sequence model)
- Aspergillus niger (strain ATCC MYA-4892 / CBS 513.88 / FGSC A1513): hxB (A2QIK9; by sequence model)
- Aspergillus oryzae (strain ATCC 42149 / RIB 40) (Yellow koji mold): hxB (Q2UH11; by sequence model)
- Aspergillus terreus (strain NIH 2624 / FGSC A1156): hxB (Q0CLW8; by sequence model)
- Bombyx mori (Silk moth): mal (Q8IU29; by sequence model)
- Bos taurus (Bovine): MOCOS (Q9N0E7; by sequence model)
- Botrytis cinerea (strain B05.10) (Noble rot fungus) (Botryotinia fuckeliana): hxB (A6SRX6; by sequence model)
- Caenorhabditis briggsae: mocs-1 (A8X493; by sequence model)
- Caenorhabditis elegans: mocs-1 (Q21657; by sequence model)
- Chaetomium globosum (strain ATCC 6205 / CBS 148.51 / DSM 1962 / NBRC 6347 / NRRL 1970) (Soil fungus): hxB (Q2HE65; by sequence model)
- Culex quinquefasciatus (Southern house mosquito) (Culex pungens): mal1 (B0WSW8; by sequence model); mal2 (B0WSX1; by sequence model)
- Danio rerio (Zebrafish) (Brachydanio rerio): mocos (A2VD33; by sequence model)
- Dictyostelium discoideum (Social amoeba): mocos (Q559G8; by sequence model)
- Drosophila ananassae (Fruit fly): mal (B3MZN7; by sequence model)
- Drosophila erecta (Fruit fly): mal (B3NY19; by sequence model)
- Drosophila grimshawi (Hawaiian fruit fly) (Idiomyia grimshawi): mal (B4JXP7; by sequence model)
- Drosophila mojavensis (Fruit fly): mal (B4L340; by sequence model)
- Drosophila persimilis (Fruit fly): mal (B4H0S8; by sequence model)
- Drosophila pseudoobscura pseudoobscura (Fruit fly): mal (Q29GM0; by sequence model)
- Drosophila willistoni (Fruit fly): mal (B4N1V2; by sequence model)
- Drosophila yakuba (Fruit fly): mal (B4PYH5; by sequence model)
- Mus musculus (Mouse): Mocos (Q14CH1; by sequence model)
- Neurospora crassa (strain ATCC 24698 / 74-OR23-1A / CBS 708.71 / DSM 1257 / FGSC 987): nit-13 (Q7SE17; by sequence model)
- Oryza sativa subsp. japonica (Rice): MCSU3 (Q655R6; by sequence model)
- Pyricularia oryzae (strain 70-15 / ATCC MYA-4617 / FGSC 8958) (Rice blast fungus) (Magnaporthe oryzae): hxB (A4RK48; by sequence model)
- Solanum lycopersicum (Tomato) (Lycopersicon esculentum): FLACCA (Q8LGM7; by sequence model)

Literature: PMID:11553608, PMID:18258600, PMID:6801056, PMID:15561708

Enzyme classification: EC 2.8.1.9, molybdenum cofactor sulfurtransferase
Gene Ontology function: GO:0008265 molybdenum cofactor sulfurtransferase activity
Cross-references: MetaCyc RXN-8351; KEGG R11583
Rhea entry RHEA:42636.
